Organism: Aspergillus aculeatus

Member: Beta-mannosidase A, gene mndA, UniProt O74168, EC 3.2.1.25
  Hydrolysis of terminal, non-reducing beta-D-mannose residues in beta-D-mannosides.
  Location: Secreted
  Function: Exoglycosidase that cleaves the single beta-linked mannose residue from the non-reducing end of beta-mannosidic oligosaccharides of various complexity and length. Involved in the degradation of polymeric mannan and galactomannan. Releases the terminal mannose residue from mannotriose and is somewaht less active on other mannooligosaccharides.

Pathway: N-glycan degradation (glycan metabolism) in Aspergillus aculeatus.
